nonaprenyl diphosphate biosynthesis

Organism: Mus musculus
Source: MouseCyc (gene list; steps from MetaCyc)

Reactions in order:
1. geranyl diphosphate + 7 3-methylbut-3-en-1-yl diphosphate => all-trans-nonaprenyl diphosphate + 7 diphosphate (EC 2.5.1.84; TRANS-OCTAPRENYLTRANSTRANSFERASE-RXN)

Genes (3): Ggps1, Fntb, Pdss2

Identifier: PWY-5805
Synonyms: solanesyl diphosphate biosynthesis; solanesyl pyrophosphate biosynthesis
Pathway class: All-trans Polyprenyl Diphosphate Biosynthesis
Part of: superpathway of menaquinol-9 biosynthesis; superpathway of demethylmenaquinol-9 biosynthesis; superpathway of plastoquinol biosynthesis
Linked pathways: all-trans-nonaprenyl diphosphate -> demethylmenaquinol-9 biosynthesis; all-trans-nonaprenyl diphosphate -> demethylmenaquinol-9 biosynthesis
Expected taxonomic range: Eukaryota; Bacteria; Archaea
References: PMID 7022156, 11583838, 15024605

Summary (from the reference record of this pathway):
Isoprenoids are among the most diverse and widely distributed natural compounds. They include both essential products (sterols, quinones, prenylated proteins, chlorophylls) and secondary metabolites (plant terpenoids and hormones) [PMID 15024605].

In this pathway geranyl diphosphate and multiple units of isopentenyl diphosphate (IPP) undergo a series of polymerizations to form a polyisoprenoid chain of nine units, known as all-trans-nonaprenyl diphosphate or solanesyl diphosphate.

The sequential addition of isoprenyl units to geranyl diphosphate is performed by polyprenyl diphosphate synthase enzymes such as the Rhodobacter capsulatus enzyme solanesyl diphosphate synthase.

Isoprenoid units are added to a maximal length that is determined by the specific enzyme. Most organisms generate polyprenyl chains of predominantly one length. Once completed, the polyprenyl chain is incorporated into other molecules, such as quinones. On the other hand, the enzyme that attaches the polyprenyl chain to the quinone precursor molecule does not have a preference towards a particular length. Thus, the length of the polyprenyl chain in the mature quinone molecule is determined by the predominant polyprenyl diphosphate synthase enzyme of the organism.

Quinones with nine isoprenyl units in the side chains are very common. They are the predominant form of plastoquinones, found in green plants and cyanobacteria, and are the major quinones in some large Gram-negative and Gram-positive genera, including the Pseudomonads and the Streptococci. For a review detailing the distribution of polyprenyl chain length in different bacteria, see [PMID 7022156].

Nine-isoprenyl quinones are also found in many animals, including the rat.
